# BST2
Organism: Homo sapiens
Protein name: Bone marrow stromal antigen 2

Receptors in cell-cell communication lists:
1. LILRA4 (Leukocyte immunoglobulin-like receptor subfamily A member 4): listed by CellPhoneDB (via LIANA), CellPhoneDB v5, CellTalkDB, Cellinker (via LIANA), ConnectomeDB2025, ICELLNET v2, LIANA consensus, LRdb, NicheNet v2, OmniPath ligrecextra, connectomeDB2020; ligand-receptor; plasma membrane ligand; PMID 19564354, 20193018